microRNA: gga-miR-196-5p
Species: Gallus gallus
Database: miRTarBase
Content: experimentally tested microRNA to target interactions; genes are those of the organism named

Repressed targets with strong evidence (1):
- CALM1 (calmodulin 1): Luciferase reporter assay, RNA-seq, qRT-PCR; PMID 32606372
